Curated chemical-gene interactions, Comparative Toxicogenomics Database
Organism: Mus musculus

The compound results in decreased expression of protein:
- Sqstm1 (PMID 27305347)

Interactions in context:
- the compound inhibits the reaction [BECN2 protein binds to GPRASP1 protein] (PMID 27305347)

Effects on cell and tissue processes:
- the compound inhibits the reaction [[(3R)-((2,3-dihydro-5-methyl-3-((4-morpholinyl)methyl)pyrrolo-(1,2,3-de)-1,4-benzoxazin-6-yl)(1-naphthalenyl))methanone results in increased response to organic substance] inhibits the reaction [(3R)-((2,3-dihydro-5-methyl-3-((4-morpholinyl)methyl)pyrrolo-(1,2,3-de)-1,4-benzoxazin-6-yl)(1-naphthalenyl))methanone results in decreased behavioral response to pain]], in Extremities (PMID 27305347)
- the compound results in increased positive regulation of autophagosome assembly, in Brain (PMID 27305347)
- the compound inhibits the reaction [[(3R)-((2,3-dihydro-5-methyl-3-((4-morpholinyl)methyl)pyrrolo-(1,2,3-de)-1,4-benzoxazin-6-yl)(1-naphthalenyl))methanone results in increased response to organic substance] inhibits the reaction [(3R)-((2,3-dihydro-5-methyl-3-((4-morpholinyl)methyl)pyrrolo-(1,2,3-de)-1,4-benzoxazin-6-yl)(1-naphthalenyl))methanone results in increased positive regulation of ERK1 and ERK2 cascade]], in Brain (PMID 27305347)
- the compound inhibits the reaction [[(3R)-((2,3-dihydro-5-methyl-3-((4-morpholinyl)methyl)pyrrolo-(1,2,3-de)-1,4-benzoxazin-6-yl)(1-naphthalenyl))methanone results in increased response to organic substance] inhibits the reaction [(3R)-((2,3-dihydro-5-methyl-3-((4-morpholinyl)methyl)pyrrolo-(1,2,3-de)-1,4-benzoxazin-6-yl)(1-naphthalenyl))methanone results in increased positive regulation of JNK cascade]], in Brain (PMID 27305347)
- the compound inhibits the reaction [(3R)-((2,3-dihydro-5-methyl-3-((4-morpholinyl)methyl)pyrrolo-(1,2,3-de)-1,4-benzoxazin-6-yl)(1-naphthalenyl))methanone results in increased response to organic substance], in Brain (PMID 27305347)
- the compound inhibits the reaction [[(3R)-((2,3-dihydro-5-methyl-3-((4-morpholinyl)methyl)pyrrolo-(1,2,3-de)-1,4-benzoxazin-6-yl)(1-naphthalenyl))methanone results in increased response to organic substance] which results in decreased expression of CNR1 protein], in Brain (PMID 27305347)

Compound: metarrestin (MeSH C000633774)
